Left side:
- L-glutamate [L-glutamate(1−)] (outside): CHEBI:29985; formula C5H8NO4, charge -1; SMILES [NH3+][C@@H](CCC(=O)[O-])C(=O)[O-]
- ATP [ATP(4−)]: CHEBI:30616; formula C10H12N5O13P3, charge -4; SMILES Nc1ncnc2c1ncn2[C@@H]1O[C@H](COP(=O)([O-])OP(=O)([O-])OP(=O)([O-])[O-])[C@@H](O)[C@H]1O
- H2O [water]: CHEBI:15377; formula H2O, charge 0; SMILES O
Right side:
- L-glutamate [L-glutamate(1−)] (inside): CHEBI:29985; formula C5H8NO4, charge -1; SMILES [NH3+][C@@H](CCC(=O)[O-])C(=O)[O-]
- ADP [ADP(3−)]: CHEBI:456216; formula C10H12N5O10P2, charge -3; SMILES Nc1ncnc2c1ncn2[C@@H]1O[C@H](COP(=O)([O-])OP(=O)([O-])[O-])[C@@H](O)[C@H]1O
- phosphate [hydrogenphosphate]: CHEBI:43474; formula HO4P, charge -2; SMILES O=P([O-])([O-])O
- H(+) [hydron]: CHEBI:15378; formula H, charge 1; SMILES [H+]
Reaction SMILES (left to right): [NH3+][C@@H](CCC(=O)[O-])C(=O)[O-].NC1=NC=NC2=C1N=CN2[C@@H]1O[C@H](COP(=O)([O-])OP(=O)([O-])OP(=O)([O-])[O-])[C@@H](O)[C@H]1O.[H]O[H]>>[NH3+][C@@H](CCC(=O)[O-])C(=O)[O-].NC1=NC=NC2=C1N=CN2[C@@H]1O[C@H](COP(=O)([O-])OP(=O)([O-])[O-])[C@@H](O)[C@H]1O.O=P([O-])([O-])O.[H+]
Status: approved, transport across a membrane, chemically balanced.

Enzymes curated in Swiss-Prot (4 proteins, 4 organisms):
- Corynebacterium efficiens (strain DSM 44549 / YS-314 / AJ 12310 / JCM 11189 / NBRC 100395): gluA, Glutamate transport ATP-binding protein GluA (Q8RQL7; physiological direction left-to-right; by similarity)
- Corynebacterium glutamicum (strain ATCC 13032 / DSM 20300 / JCM 1318 / BCRC 11384 / CCUG 27702 / LMG 3730 / NBRC 12168 / NCIMB 10025 / NRRL B-2784 / 534): gluA, Glutamate transport ATP-binding protein GluA (P48243; physiological direction left-to-right; curator inference; PMID:7868586)
- Escherichia coli (strain K12): gltL, Glutamate/aspartate import ATP-binding protein GltL (P0AAG3; physiological direction left-to-right; curator inference; PMID:9593292)
- Escherichia coli O157:H7: gltL, Glutamate/aspartate import ATP-binding protein GltL (P0AAG4; physiological direction left-to-right; by similarity)

Literature: PMID:9593292

These participants make up RHEA:29035: L-glutamate(out) + ATP + H2O = L-glutamate(in) + ADP + phosphate + H(+)
Gene Ontology function: GO:0102013 ATPase-coupled L-glutamate tranmembrane transporter activity
Cross-references: EcoCyc ABC-13-RXN; MetaCyc ABC-13-RXN
Specific form of: a polar amino acid(out) + ATP + H2O = a polar amino acid(in) + ADP + phosphate + H(+) (RHEA:14673)
